Reaction: NADP+ + cis-2,3-Dihydrodiol 1,1,1-Trichloro-2,2-bis(4'-chlorophenyl)ethane <-> H+ + NADPH + 2,3-Dihydroxy 1,1,1-Trichloro-2,2-bis(4'-chlorophenyl)ethane (SABIO-RK)